beta-glucoside (arbutin/salicin/cellobiose) PTS system EIICB component
KEGG ortholog K02753
Symbol: ascF
EC: 2.7.1.-

## Reactions catalysed
  Protein N(pi)-phospho-L-histidine + Salicin <=> Protein histidine + Salicin 6-phosphate (R04394)
  Protein N(pi)-phospho-L-histidine + Arbutin <=> Protein histidine + Arbutin 6-phosphate (R05132)

## Pathways
  Glycolysis / Gluconeogenesis (map00010)
  Phosphotransferase system (PTS) (map02060)

## Functional classification
  KEGG Orthology (KO) > Brite Hierarchies > Protein families: signaling and cellular processes > Transporters
  Transporters > Phosphotransferase system (PTS) > Enzyme II > Beta-glucoside (arbutin/salicin/cellobiose)-specific II component

## Genes in model organisms
  Escherichia coli K-12 MG1655: ascF

## Cross-references
  COG: COG1263 COG1264
  GO: 0008982
  TC: 4.A.1.2.3

## References
  Hall BG and Xu L. Nucleotide sequence, function, activation, and evolution of the cryptic asc operon of Escherichia coli K12. Mol Biol Evol 9:688-706 (1992) PMID:1630307
